[hyaluronan](n) (cpd43353) in ModelSEED biochemistry

Consumed in:
- UDP-N-acetylglucosamine + [hyaluronan](n) <=> UDP + H+ + N-acetyl-beta-D-glucosaminyl-(1->4)-[hyaluronan](n) (rxn49350)
- [hyaluronan](n) <=> H2O + 3-(4-Deoxy-beta-D-gluc-4-enuronosyl)-N-acetyl-D-glucosamine (rxn52918)